Receptor: Hrh1
Organism: Mus musculus
Protein name: Histamine H1 receptor

Ligands in cell-cell communication lists:
1. Hdc (Histidine decarboxylase): listed by LIANA mouse consensus, NicheNet v1, OmniPath ligrecextra; stimulation; PMID 32196115, 1768863
2. Il6 (Interleukin-6): listed by LIANA mouse consensus, NicheNet v1; predicted
3. Agt (Angiotensinogen): listed by NicheNet v1; predicted
4. Anxa1 (Annexin A1): listed by NicheNet v1; predicted
5. App (Amyloid-beta precursor protein): listed by NicheNet v1; predicted
6. Avp (Vasopressin-neurophysin 2-copeptin): listed by NicheNet v1; predicted
7. Cck (Cholecystokinin): listed by NicheNet v1; predicted
8. Edn1 (Endothelin-1): listed by NicheNet v1; predicted
9. Edn2 (Endothelin-2): listed by NicheNet v1; predicted
10. Edn3 (Endothelin-3): listed by NicheNet v1; predicted
11. F2 (Prothrombin): listed by NicheNet v1; predicted
12. Gast (Gastrin): listed by NicheNet v1; predicted
13. Gcg (Pro-glucagon): listed by NicheNet v1; predicted
14. Ghrl (Appetite-regulating hormone): listed by NicheNet v1; predicted
15. Gnrh1 (Progonadoliberin-1): listed by NicheNet v1; predicted
16. Grp (Gastrin-releasing peptide): listed by NicheNet v1; predicted
17. Hcrt (Hypocretin neuropeptide precursor): listed by NicheNet v1; predicted
18. Heca: listed by Cain 2020
19. Hist (made or released through Hdc): listed by CellChatDB v2; Histamine signalling; non-protein signaling; PMID 35378699, 10444208
20. Histamine: listed by MEBOCOST; metabolite receptor; PMID 9512916
21. Kiss1 (Metastasis-suppressor KiSS-1): listed by NicheNet v1; predicted
22. Kng1 (Kininogen-1): listed by NicheNet v1; predicted
23. Nmb (Neuromedin-B): listed by NicheNet v1; predicted
24. Nms (Neuromedin-S): listed by NicheNet v1; predicted
25. Nmu (Neuromedin-U): listed by NicheNet v1; predicted
26. Npff (Pro-FMRFamide-related neuropeptide FF): listed by NicheNet v1; predicted
27. Nps (Neuropeptide S): listed by NicheNet v1; predicted
28. Nts (Neurotensin/neuromedin N): listed by NicheNet v1; predicted
29. Oxt (Oxytocin-neurophysin 1): listed by NicheNet v1; predicted
30. Pmch (Pro-MCH): listed by NicheNet v1; predicted
31. Prok1 (Prokineticin-1): listed by NicheNet v1; predicted
32. Prok2 (Prokineticin-2): listed by NicheNet v1; predicted
33. Qrfp (Orexigenic neuropeptide QRFP): listed by NicheNet v1; predicted
34. Saa1 (Serum amyloid A-1 protein): listed by NicheNet v1; predicted
35. Tac1 (Protachykinin-1): listed by NicheNet v1; predicted
36. Tac2: listed by NicheNet v1; predicted
37. Trh (Pro-thyrotropin-releasing hormone): listed by NicheNet v1; predicted
38. Uts2 (Urotensin-2): listed by NicheNet v1; predicted
39. Uts2b (Urotensin-2B): listed by NicheNet v1; predicted
40. Xcl1 (Lymphotactin): listed by NicheNet v1; predicted